MNXR199359: N-acetylneuraminate epimerase

Reaction: N-glycoloyl-alpha-neuraminic acid = N-glycoloyl-beta-neuraminic acid
Mass and charge balanced.
Compounds:
- N-glycoloyl-alpha-neuraminic acid (MNXM1106132; chebi:62269), C11H19NO10, charge 0, SMILES O=C(CO)N[C@H]1[C@H]([C@H](O)[C@H](O)CO)O[C@@](O)(C(=O)O)C[C@@H]1O
- N-glycoloyl-beta-neuraminic acid (MNXM738463; chebi:62084), C11H19NO10, charge 0, SMILES O=C(CO)N[C@H]1[C@H]([C@H](O)[C@H](O)CO)O[C@](O)(C(=O)O)C[C@@H]1O
EC numbers: 5.1.3.24 (N-acetylneuraminate epimerase)

The same reaction in each source database:
- MetaCyc RXN-22513: N-glycolyl-alpha-neuraminate <=> N-glycolyl-beta-neuraminate
